Arabinofuranosyl type antiviral
KEGG drug group DG01440

Class:
Antiviral

Members:
Vidarabine
D06298  Vidarabine (JAN)  <JP>
D00406  Vidarabine (USAN)
D06299  Vidarabine phosphate (USAN)
D06300  Vidarabine sodium phosphate (USAN)
D00412  Zalcitabine (JAN/USP/INN)
D01199  Emtricitabine (JAN/USAN/INN)  <US>
D00423  Ribavirin (JP19/USP/INN)  <JP/US>
D07200  Ibacitabine (INN)
D03981  Elvucitabine (USAN/INN)
D04180  Fiacitabine (USAN/INN)
D06196  Torcitabine (USAN/INN)
D06278  Valtorcitabine dihydrochloride (USAN)
D06580  Dexelvucitabine (USAN/INN)
D06651  Taribavirin hydrochloride (USAN)
D09028  Valopicitabine dihydrochloride (USAN)
D10477  Mericitabine (USAN/INN)
